# Isobutyronitrile
KEGG compound C02420
Also called: 2-Methylpropanenitrile

Properties
- Formula: C4H7N
- Exact mass: 69.0578
- Mol weight: 69.11

Reactions
- (Z)-2-Methylpropanal oxime <=> Isobutyronitrile + H2O (R11641, EC 1.14.14.41)
- Isobutyronitrile + [Reduced NADPH---hemoprotein reductase] + Oxygen <=> Acetone cyanohydrin + [Oxidized NADPH---hemoprotein reductase] + H2O (R11642, EC 1.14.14.41)

Cross-references
- CAS: 78-82-0
- PubChem: 5451
- ChEBI: 28638
- J-GLOBAL: J1.959C
